BERR_SDG2-1/WT-FLOWER-BUD_STAGE8_DN
Arabidopsis thaliana, PlantGSEA

Down-regulated by more than 2-fold in sdg2-1 compared to wild-type flower buds around developmental stage 8. (Table S1 PubmedID:21037105)

Collection: Literature

Genes (434):
AT5G54010, AT5G25530, MEE65, CCL, AT1G03700, SK12, HIPP20, AS2, AT5G27930, ENODL13, AT3G48970, AT5G14130, LOB, AT5G40040, SRP3, AT2G03750, RCI2B, AT5G62065, RTFL15, CLE2, AT5G47150, AT5G60400, AT1G54240, AT3G17560, LBD20,
PHT1;6, AT1G23560, AT1G75050, AT2G21185, AT4G29250, AT5G57887, AT3G17675, AT3G27030, AT3G07450, AT3G01311, AT1G18960, AT1G80970, AT3G61810, AT2G39590, AT4G28397, AT1G55928, AT1G60570, ACOS5, AT3G52130, AT2G42560, AT5G50060, AT3G11600, ATGA2OX1, SQN, ACA5,
AT4G01533, AT1G20925, CYP78A6, AT3G25930, AT3G50570, AT5G48210, AT5G28520, AT1G78460, AT1G74453, DAN1, AT2G23945, AT1G10588, AT1G16510, NAC2, AT2G39110, AT7SL-1, AT4G21780, AT2G14900, AT3G20450, NRT1.5, TET11, AT3G62860, MIR856, AT5G44578, BAS,
ARI14, SHT, PTR3, AT4G01200, ORP4B, DSEL, SK13, AT5G26730, AT1G54540, DELTA-TIP, AT4G24420, DL1B, RHS14, AT5G28615, MS1, DIR6, EDA31, AT5G11130, AT4G19250, AT1G63057, AT5G17590, AT1G74990, AT5G04347, AT1G73550, HMA4,
AT4G03370, AT3G12420, SSL2, AT5G16920, MES18, CSLD6, AT4G08670, AT1G62270, AT1G35630, AT3G22210, AT2G23970, AT2G38905, UMAMIT14, AT1G30930, AT4G14815, MRD1, GDU4, ACP5, AT1G26390, AT4G08570, AAT1, ISU3, AT1G52855, ENODL5, AT3G59880,
CYP703A2, AT1G03620, IMPA-8, BST1, UMAMIT29, AT1G03390, AT3G55890, DYT1, AT3G28291, AT4G20390, AT1G07476, KCS15, AT1G07473, AT5G44060, HIPP27, AT1G72645, AT1G60240, AT3G58877, AT5G35090, SK11, CYP86C2, AT1G17540, AT1G02952, ABCB7, sks18,
scpl30, AGL6, AT4G26830, AT2G23348, CLE1, AT1G12030, NAC074, AT3G21910, AT1G75160, AT5G61110, AT5G38260, SAG12, AT2G03200, AT5G24790, PUM21, AT5G14860, AT2G32350, WNK7, AT1G32780, GLIP7, CAMS1, AT5G43520, AT2G20470, NIP7;1, AT5G35110,
AT5G39330, GRP18, LCR66, AT4G00610, AT1G09880, bZIP, AT3G03510, AT3G03150, ABCG2, AT4G12940, AT4G22090, AT1G02470, SDT, AT1G58602, AT1G15772, OLEO4, AT3G24715, RHS17, MYB80, AT5G49250, AT5G22580, AT1G61050, NRT2.6, AT1G26720, AT1G56680,
AT1G28700, AT2G18420, AT2G39782, AT1G24600, AT1G23150, ALIS5, SPL, AT1G44191, ATGA2OX3, AT3G48950, AT4G30030, AT3G15830, AT4G37220, AT2G27180, CYP86C3, NAC025, IRE, AT2G21100, AT1G70020, sks10, EMB1674, AT4G35710, LTP3, EC1.4, AT4G02950,
ACT12, AT5G62080, AT5G40155, RHD2, AT1G18280, TGA10, AT1G06170, AT2G24800, AT2G42140, AT1G47980, AT4G01023, AT5G07475, AT5G53592, AT1G16290, AT5G38680, AT1G76830, AT2G31220, AT1G77655, AT1G67920, AT5G17200, AT1G52430, AT5G37470, AT1G24230, AT5G61260, AT2G31215,
AT5G59930, DUR, AT5G41890, AT1G74130, AT1G05020, MIR780, LAP6, AT1G02813, AT5G41640, AT3G22800, AT2G25150, AT1G75920, ELF4-L3, AT1G78230, EC1.2, TPX2, AT5G37860, AT4G23870, SYP112, SWEET3, AT4G10260, SK19, AT5G66710, SWEET7, KCS21,
AT3G61410, ENODL7, ATSAC1B, AT5G52160, AT2G31035, AT5G14990, AT1G07860, AT1G69050, AT2G35730, AT3G29070, LGO, LAC12, AT1G26290, MYB99, AT4G32510, AGL18, AT5G48420, CKX2, PIP2;4, TPK4, BT3, AT5G24820, AT4G05260, AT4G29980, ATS1,
AT2G16750, sks14, AT2G39320, AT1G06250, AT1G16310, PLIM2c, RALFL6, AT1G53887, MS2, AT3G45450, AT2G23120, CYP704B1, CDT1, AT5G23700, AT1G30800, AT5G07820, AT1G04880, UND, AT3G46070, AT5G07230, AT4G35380, ABCB22, AT3G10460, PHB5, DOG1,
AT4G12930, ABCG31, AT5G38090, STP14, CASP5, AREB3, AT1G62500, cwINV4, ATOEP16-2, PUP2, AT4G30040, AT1G24480, AT1G62770, AT2G31620, AT5G44540, AT1G65090, AT1G13650, AT3G59510, AT3G26440, CLE19, JAL34, AT3G26140, NET2B, AT3G29580, ABCG9,
AT4G22960, AO, AT1G65160, LBD2, AT1G23040, AT1G33700, AT3G12540, SMAP2, GPAT1, AT2G42940, FUT8, AT1G66460, DUO1, BOR4, SULTR1;2, AT2G28605, AT3G18360, AT5G53990, AT1G15850, AT1G23770, AGL87, AT3G27210, VIM2, QRT1, KCS7,
AT1G20132, AT5G37230, AT5G03480, AGL89, TLP-3, AT1G07795, AT2G42885, AT4G09430, AT5G47635, AT3G58000, SDG2, EXL6, AT2G21237, AT5G16700, AT5G02540, PUP6, AT3G28330, cPT8, AT2G21188, AT4G22870, AT3G10750, BBX17, AT5G43695, AT2G42900, AT1G29090,
AT5G41130, KT5, AT5G42785, AT1G70400, AT4G03220, AT5G55320, AT3G09160, AT3G57620, AT4G10060, AT2G03460, eIF6B, AT1G30020, AT3G55570, MIR863, AT1G79780, AT4G13495, PHT1;3, AT1G02770, KCR2, AT4G10740, AT4G31330, AT1G23570, AT3G21950, AT5G50120, AT1G76470,
AT4G09300, SPP1, AT1G21500, AT5G13600, AT2G41415, ATA1, AT1G49000, LHT2, EDA5
